Curated chemical-gene interactions, Comparative Toxicogenomics Database
Organism: Rattus norvegicus

The compound results in increased activity of protein:
- CYP1A (PMID 15066225)

Compound: 3-(2-ethylphenyl)-5-(3-methoxyphenyl)-1H-1,2,4-triazole (MeSH C030266)
